Curated chemical-gene interactions, Comparative Toxicogenomics Database
Organism: Cricetulus griseus

The compound results in increased mutagenesis of gene:
- DHFR (PMID 8417332)
- HPRT1 (PMID 10727902)

Effects on cell and tissue processes:
- the compound results in increased micronucleus organization, in Lung, Cell Line (PMID 31103741, 33035519)

Compound: Ethyl Methanesulfonate (MeSH D005020)
